TBK1: innate immunity interactions
Curated in InnateDB. Organism: Homo sapiens.

- AKT1 interacts with TBK1 (physical association). anti tag coimmunoprecipitation, epithelial cell, embryonic kidney cell line, PMID 21106850; anti bait coimmunoprecipitation, epithelial cell, embryonic kidney cell line, PMID 21106850
- ARHGEF2 interacts with TBK1 (physical association). coimmunoprecipitation, epithelial cell, embryonic kidney cell line, PMID 24270516
- AZI2 interacts with TBK1 (physical association). tandem affinity purification, PMID 14743216; coimmunoprecipitation, epithelial cell, embryonic kidney cell line, PMID 19820708; affinity chromatography technology, PMID 21903422; affinity chromatography technology, PMID 14560022; affinity chromatography technology, PMID 17568778; affinity chromatography technology, PMID 23286385
- AZI2 physically interacts with TBK1 (physical interaction). coimmunoprecipitation, kidney cell line, PMID 14560022; two hybrid, PMID 14560022; pull down, epithelial cell, ovary, PMID 14560022
- CALCOCO2 interacts with TBK1 (physical association). coimmunoprecipitation, epithelial cell, embryonic kidney cell line, PMID 19820708; affinity chromatography technology, PMID 21903422; affinity chromatography technology, PMID 19820708; anti tag coimmunoprecipitation, PMID 21903422
- CYLD physically interacts with TBK1 (physical interaction). anti tag coimmunoprecipitation, kidney cell line, PMID 18636086
- Complex of 10 interactors (physical association). anti tag coimmunoprecipitation, epithelial cell, embryonic kidney cell line, PMID 21903422
- Complex of 12 interactors (physical association). anti tag coimmunoprecipitation, epithelial cell, embryonic kidney cell line, PMID 21903422
- Complex of 14 interactors (physical association). anti tag coimmunoprecipitation, epithelial cell, embryonic kidney cell line, PMID 22792062
- Complex of 22 interactors (physical association). anti tag coimmunoprecipitation, epithelial cell, embryonic kidney cell line, PMID 21903422
- Complex of 3 interactors (phosphorylation; TBK1 as enzyme, TBK1 as enzyme target). in-gel kinase assay, kidney cell line, PMID 14560022
- Complex of 3 interactors (physical association). anti bait coimmunoprecipitation, epithelial cell, embryonic kidney cell line, PMID 28011935
- Complex of 3 interactors (physical association). anti bait coimmunoprecipitation, fibroblast, fibrosarcoma cell line, PMID 22000020
- Complex of 3 interactors (physical association). anti tag coimmunoprecipitation, epithelial cell, embryonic kidney cell line, PMID 20174559
- Complex of 3 interactors (physical association). anti tag coimmunoprecipitation, epithelial cell, embryonic kidney cell line, PMID 21813773
- Complex of 3 interactors (physical association). anti tag coimmunoprecipitation, epithelial cell, embryonic kidney cell line, PMID 21903422
- Complex of 3 interactors (physical association). anti tag coimmunoprecipitation, epithelial cell, embryonic kidney cell line, PMID 23950712
- Complex of 3 interactors (physical association). anti tag coimmunoprecipitation, kidney cell line, PMID 17468758
- Complex of 3 interactors (physical interaction). coimmunoprecipitation, kidney cell line, PMID 16394098
- Complex of 4 interactors (physical association). anti bait coimmunoprecipitation, epithelial cell, embryonic kidney cell line, PMID 23950712; anti tag coimmunoprecipitation, epithelial cell, hepatoma cell line, PMID 23950712
- Complex of 4 interactors (physical association). anti bait coimmunoprecipitation, epithelial cell, embryonic kidney cell line, PMID 28011935
- Complex of 4 interactors (physical association). anti tag coimmunoprecipitation, epithelial cell, cervical cancer cell line, PMID 22792062
- Complex of 4 interactors (physical association). anti tag coimmunoprecipitation, epithelial cell, embryonic kidney cell line, PMID 21903422
- Complex of 5 interactors (physical association). anti tag coimmunoprecipitation, epithelial cell, embryonic kidney cell line, PMID 21903422
- Complex of 6 interactors (physical association). anti tag coimmunoprecipitation, epithelial cell, embryonic kidney cell line, PMID 21903422
- Complex of 7 interactors (physical association). anti tag coimmunoprecipitation, epithelial cell, embryonic kidney cell line, PMID 21903422
- Complex of 8 interactors (physical association). anti tag coimmunoprecipitation, epithelial cell, embryonic kidney cell line, PMID 21903422
- Complex of 9 interactors (physical association). anti tag coimmunoprecipitation, epithelial cell, embryonic kidney cell line, PMID 21903422
- EXOC4 physically interacts with TBK1 (physical interaction). coimmunoprecipitation, epithelial cell, bronchial epithelium, PMID 17018283
- HSP90AA1 physically interacts with TBK1 (physical interaction). coimmunoprecipitation, kidney cell line, PMID 16394098; anti tag coimmunoprecipitation, kidney cell line, PMID 16394098
- IKBKG interacts with TBK1 (physical association). tandem affinity purification, PMID 14743216; anti tag coimmunoprecipitation, embryonic kidney cell line, PMID 14743216; affinity chromatography technology, PMID 14743216; affinity chromatography technology, PMID 21903422; affinity chromatography technology, PMID 23028469; protein array, PMID 20098747
- IKBKG physically interacts with TBK1 (physical interaction). coimmunoprecipitation, kidney cell line, PMID 12133833
- PELI1 interacts with TBK1 (physical association). anti bait coimmunoprecipitation, epithelial cell, embryonic kidney cell line, PMID 26082489
- Phosphorylation of IRF7 by TBK1 (phosphorylation; TBK1 as enzyme, IRF7 as enzyme target). in-gel kinase assay, epithelial cell, ovary, PMID 15367631
- Phosphorylation of TBK1 by IKBKB (phosphorylation reaction; IKBKB as enzyme, TBK1 as enzyme target). in-gel kinase assay, epithelial cell, ovary, PMID 14560022; protein kinase assay, PMID 21138416; in-gel kinase assay, PMID 21138416
- Phosphorylation of IKBKB by TBK1 (phosphorylation reaction; TBK1 as enzyme, IKBKB as enzyme target). in-gel kinase assay, epithelial cell, ovary, PMID 14560022; protein kinase assay, PMID 21138416; in-gel kinase assay, PMID 21138416
- Phosphorylation of AKT1 by TBK1 (phosphorylation reaction; TBK1 as enzyme, AKT1 as enzyme target). protein kinase assay, PMID 21106850
- Phosphorylation of AZI2 by TBK1 (phosphorylation; TBK1 as enzyme, AZI2 as enzyme target). in-gel kinase assay, kidney cell line, PMID 14560022
- Phosphorylation of IRF5 by TBK1 (phosphorylation; TBK1 as enzyme, IRF5 as enzyme target). protein kinase assay, PMID 15695821
- Phosphorylation of TBK1 by CHUK (phosphorylation reaction; CHUK as enzyme, TBK1 as enzyme target). in-gel kinase assay, PMID 21138416
- Phosphorylation of CHUK by TBK1 (phosphorylation reaction; TBK1 as enzyme, CHUK as enzyme target). in-gel kinase assay, PMID 21138416
- Phosphorylation of TBK1 by TBK1 (phosphorylation; TBK1 as enzyme, TBK1 as enzyme target). protein kinase assay, epithelial cell, ovary, PMID 10783893; in-gel kinase assay, epithelial cell, ovary, PMID 14560022
- Phosphorylation of TBK1 by IRF3 (phosphorylation; IRF3 as enzyme, TBK1 as enzyme target). protein kinase assay, PMID 14679297; protein kinase assay, PMID 15695821; in-gel kinase assay, epithelial cell, ovary, PMID 15367631; in-gel kinase assay, kidney cell line, PMID 12702806; in-gel kinase assay, kidney cell line, PMID 17018283; protein kinase assay, PMID 18583960; protein kinase assay, PMID 19153231
- Phosphorylation of IRF3 by TBK1 (phosphorylation; TBK1 as enzyme, IRF3 as enzyme target). protein kinase assay, PMID 14679297; protein kinase assay, PMID 15695821; in-gel kinase assay, epithelial cell, ovary, PMID 15367631; in-gel kinase assay, kidney cell line, PMID 12702806; in-gel kinase assay, kidney cell line, PMID 17018283; protein kinase assay, PMID 18583960; protein kinase assay, PMID 19153231
- Phosphorylation of NFKBIA by TBK1 (phosphorylation; TBK1 as enzyme, NFKBIA as enzyme target). protein kinase assay, epithelial cell, ovary, PMID 10783893
- Phosphorylation of REL by TBK1 (phosphorylation; TBK1 as enzyme, REL as enzyme target). in-gel kinase assay, PMID 16888014
- Phosphorylation of RELA by TBK1 (phosphorylation; TBK1 as enzyme, RELA as enzyme target). in-gel kinase assay, epithelial cell, cervical cancer cell line, PMID 14560022
- Phosphorylation of IRF3 by TBK1 (phosphorylation reaction; TBK1 as enzyme, IRF3 as enzyme target). protein kinase assay, PMID 18583960; protein kinase assay, PMID 16155125
- Phosphorylation of TRIM27 by TBK1 (phosphorylation; TBK1 as enzyme, TRIM27 as enzyme target). in-gel kinase assay, PMID 16393995
- Phosphorylation of ELF4 by TBK1 (phosphorylation reaction; TBK1 as enzyme, ELF4 as enzyme target). protein kinase assay, PMID 24185615
- RIOK3 interacts with TBK1 (physical association). coimmunoprecipitation, epithelial cell, embryonic kidney cell line, PMID 24807708
- TBK1 interacts with CASP8 (physical association). anti bait coimmunoprecipitation, epithelial cell, cervical cancer cell line, PMID 21419663
- TBK1 interacts with DDX58 (physical association). anti tag coimmunoprecipitation, epithelial cell, embryonic kidney cell line, PMID 21419663; anti tag coimmunoprecipitation, epithelial cell, embryonic kidney cell line, PMID 23950712; affinity chromatography technology, PMID 23950712
- TBK1 interacts with ELF4 (physical association). anti tag coimmunoprecipitation, epithelial cell, PMID 24185615; coimmunoprecipitation, fibroblast, embryonic fibroblast cell line, PMID 24185615
- TBK1 interacts with HSP90AA1 (physical association). tandem affinity purification, PMID 14743216; anti tag coimmunoprecipitation, epithelial cell, embryonic kidney cell line, PMID 20628368; anti bait coimmunoprecipitation, epithelial cell, embryonic kidney cell line, PMID 20628368; affinity chromatography technology, PMID 16394098; affinity chromatography technology, PMID 20628368; affinity chromatography technology, PMID 22939624
- TBK1 interacts with IFIT3 (physical association). anti tag coimmunoprecipitation, epithelial cell, embryonic kidney cell line, PMID 21813773
- TBK1 interacts with IRF3 (physical association). pull down, PMID 17599067; coimmunoprecipitation, kidney cell line, PMID 18818105; anti tag coimmunoprecipitation, kidney cell line, PMID 18818105; anti bait coimmunoprecipitation, astrocyte, PMID 15749911; affinity chromatography technology, PMID 18636086; affinity chromatography technology, PMID 21903422; affinity chromatography technology, PMID 16394098; affinity chromatography technology, PMID 22079989; affinity chromatography technology, PMID 22388039; coimmunoprecipitation, epithelial cell, embryonic kidney cell line, PMID 24807708
- TBK1 interacts with OPTN (physical association). anti tag coimmunoprecipitation, PMID 18307994; pull down, PMID 18307994; pull down, epithelial cell, embryonic kidney cell line, PMID 20174559; affinity chromatography technology, PMID 21903422; affinity chromatography technology, PMID 20174559; affinity chromatography technology, PMID 18307994
- TBK1 interacts with Rab8b (physical association). anti tag coimmunoprecipitation, epithelial cell, embryonic kidney cell line, PMID 22921120
- TBK1 interacts with TANK (physical association). anti tag coimmunoprecipitation, PMID 17568778; pull down, PMID 18307994; tandem affinity purification, PMID 14743216; coimmunoprecipitation, epithelial cell, embryonic kidney cell line, PMID 19820708; affinity chromatography technology, PMID 17823124; anti bait coimmunoprecipitation, epithelial cell, cervical cancer cell line, PMID 21419663; affinity chromatography technology, PMID 14743216; affinity chromatography technology, PMID 21903422; affinity chromatography technology, PMID 23007157; affinity chromatography technology, PMID 17568778; affinity chromatography technology, PMID 23286385
- TBK1 interacts with TBKBP1 (physical association). pull down, PMID 17568778; anti tag coimmunoprecipitation, PMID 17568778; coimmunoprecipitation, embryonic kidney cell line, PMID 17568778; affinity chromatography technology, PMID 14743216; affinity chromatography technology, PMID 21903422; tandem affinity purification, PMID 14743216; affinity chromatography technology, PMID 17568778; affinity chromatography technology, PMID 23286385
- TBK1 interacts with TMEM173 (physical association). anti tag coimmunoprecipitation, kidney cell line, PMID 18818105; coimmunoprecipitation, kidney cell line, PMID 18818105; anti tag coimmunoprecipitation, kidney cell line, PMID 18724357; anti tag coimmunoprecipitation, kidney cell line, PMID 19416887; anti bait coimmunoprecipitation, kidney cell line, PMID 19416887; anti tag coimmunoprecipitation, epithelial cell, embryonic kidney cell line, PMID 21074459; affinity chromatography technology, PMID 21074459; affinity chromatography technology, PMID 21903422; anti tag coimmunoprecipitation, PMID 19433799; affinity chromatography technology, PMID 22745133; pull down, PMID 22394562; anti tag coimmunoprecipitation, PMID 23542348; affinity chromatography technology, PMID 24622840; anti tag coimmunoprecipitation, epithelial cell, embryonic kidney cell line, PMID 26199418
- TBK1 interacts with TRAF3 (physical association). pull down, epithelial cell, embryonic kidney cell line, PMID 20174559; coimmunoprecipitation, epithelial cell, colorectal adenocarcinoma cell line, PMID 20389019; affinity chromatography technology, PMID 17991829; affinity chromatography technology, PMID 20174559; affinity chromatography technology, PMID 22908223; affinity chromatography technology, PMID 22330071; affinity chromatography technology, PMID 22079989; affinity chromatography technology, PMID 22792062; affinity chromatography technology, PMID 23308279; coimmunoprecipitation, epithelial cell, embryonic kidney cell line, PMID 23986588; affinity chromatography technology, PMID 23717208; affinity chromatography technology, PMID 24622840
- TBK1 interacts with Tbkbp1 (physical association). luminescence based mammalian interactome mapping, embryonic kidney cell line, PMID 17568778
- TBK1 physically interacts with DDX58 (physical interaction). anti tag coimmunoprecipitation, kidney cell line, PMID 16281057
- TBK1 physically interacts with EXOC2 (physical interaction). anti tag coimmunoprecipitation, kidney cell line, PMID 17018283; pull down, PMID 17018283; in-gel kinase assay, kidney cell line, PMID 17018283
- TBK1 physically interacts with EXOC2 (physical interaction; TBK1 as enzyme, EXOC2 as enzyme target). anti tag coimmunoprecipitation, kidney cell line, PMID 17018283; pull down, PMID 17018283; in-gel kinase assay, kidney cell line, PMID 17018283
- TBK1 physically interacts with IRF3 (physical interaction). anti tag coimmunoprecipitation, kidney cell line, PMID 12692549; anti tag coimmunoprecipitation, kidney cell line, PMID 16281057; anti tag coimmunoprecipitation, kidney cell line, PMID 15841462; enzymatic study, PMID 22072751; two hybrid, PMID 17599067; pull down, PMID 17599067; enzymatic study, PMID 23028469; enzymatic study, PMID 19656901; enzymatic study, PMID 20628368
- TBK1 physically interacts with MAVS (physical interaction). anti tag coimmunoprecipitation, kidney cell line, PMID 16153868
- TBK1 physically interacts with OPTN (physical interaction). coimmunoprecipitation, kidney cell line, PMID 18307994; pull down, PMID 21903422; two hybrid, PMID 18307994
- TBK1 physically interacts with SIKE1 (physical interaction). anti tag coimmunoprecipitation, kidney cell line, PMID 16281057
- TBK1 physically interacts with TANK (physical interaction). anti tag coimmunoprecipitation, kidney cell line, PMID 17327220; pull down, kidney cell line, PMID 18307994; two hybrid, PMID 10581243; two hybrid, PMID 21988832
- TBK1 physically interacts with TNFAIP3 (physical interaction; TBK1 as enzyme). anti tag coimmunoprecipitation, kidney cell line, PMID 15661910
- TBK1 physically interacts with TRIM27 (physical interaction). anti tag coimmunoprecipitation, kidney cell line, PMID 16393995; enzymatic study, PMID 16393995
- TICAM1 interacts with TBK1 (physical association). anti tag coimmunoprecipitation, kidney cell line, PMID 19416887; coimmunoprecipitation, monocyte, peripheral blood mononuclear cell, PMID 19656901; anti tag coimmunoprecipitation, epithelial cell, embryonic kidney cell line, PMID 20200155; coimmunoprecipitation, epithelial cell, embryonic kidney cell line, PMID 20418377; affinity chromatography technology, PMID 21903422; affinity chromatography technology, PMID 14530355; affinity chromatography technology, PMID 19656901
- TICAM1 physically interacts with TBK1 (physical interaction). anti tag coimmunoprecipitation, kidney cell line, PMID 14739303; anti tag coimmunoprecipitation, kidney cell line, PMID 14530355; anti tag coimmunoprecipitation, kidney cell line, PMID 16281057; coimmunoprecipitation, PMID 14530355
- TRAF3 physically interacts with TBK1 (physical interaction). coimmunoprecipitation, kidney cell line, PMID 16306936
- TRAF6 interacts with TBK1 (physical association). anti tag coimmunoprecipitation, kidney cell line, PMID 19479062
- TRIM14 interacts with TBK1 (physical association). anti tag coimmunoprecipitation, epithelial cell, embryonic kidney cell line, PMID 24379373
- TTLL12 interacts with TBK1 (physical association). anti bait coimmunoprecipitation, epithelial cell, embryonic kidney cell line, PMID 28011935
- USP2 interacts with TBK1 (physical association). anti bait coimmunoprecipitation, monocyte, peripheral blood, PMID 25070846
- YWHAE interacts with TBK1 (physical association). anti tag coimmunoprecipitation, epithelial cell, embryonic kidney cell line, PMID 20462248; affinity chromatography technology, PMID 20462248